# CREM
Type: protein
Organism: Homo sapiens
Identifier: Q03060
Protein name: cAMP-responsive element modulator

Curated causal relations that act on it:
FHL5 (Four and a half LIM domains protein 5) up-regulates the activity of CREM by binding.
  Evidence (PMID 10086359; Homo sapiens): ACT (for activator of CREM in testis), a LIM-only protein which specifically associates with CREM. ACT is expressed coordinately with CREM in a tissue- and developmentally regulated manner. It strongly stimulates CREM transcriptional activity in yeast and mammalian cells and contains an intrinsic activation function.

CDK1 (Cyclin-dependent kinase 1) destabilizes CREM by phosphorylation at Ser277 (ASPGSLHsPQQLAEE).
  Evidence (PMID 11466319; Mus musculus, AtT-20 cell): The MAPKs extracellular signal-regulated kinases 1 and 2 physically interact with ICER and mediated the phosphorylation of ICER on a critical serine residue (Ser-41). A mutant form of ICER in which Ser-41 was substituted by alanine had a half-life 4-5 h longer than its wild-type counterpart. This alteration in stability was due to the inability of the Ser-41-mutant ICER to be efficiently ubiquitinated and degraded via the ubiquitin-proteasome pathway.

CDK1 (Cyclin-dependent kinase 1) down-regulates the quantity of CREM by phosphorylation at Ser271 (QGVVMAAsPGSLHSP).
  Evidence (PMID 21767532; Homo sapiens, prostate cancer cell line): In this report data is presented demonstrating that ICER is phosphorylated by the mitotic kinase cdk1. Phosphorylation of ICER on a discrete residue targeted ICER to be monoubiquitinated. Different from unphosphorylated, phosphorylated and polyubiquitinated ICER, monoubiquitinated ICER was found to be cytosolic. Taken together, these results hinted on a mechanism for the observed abnormal subcellular localization of ICER in human prostate tumors.

MAPK3 (Mitogen-activated protein kinase 3) destabilizes CREM by phosphorylation at Ser277 (ASPGSLHsPQQLAEE).
  Evidence (PMID 11466319; Mus musculus, AtT-20 cell): The MAPKs extracellular signal-regulated kinases 1 and 2 physically interact with ICER and mediated the phosphorylation of ICER on a critical serine residue (Ser-41). A mutant form of ICER in which Ser-41 was substituted by alanine had a half-life 4-5 h longer than its wild-type counterpart. This alteration in stability was due to the inability of the Ser-41-mutant ICER to be efficiently ubiquitinated and degraded via the ubiquitin-proteasome pathway.